Organism: Homo sapiens
Source: scConnect, family

Members (5):
1. PARP1, PARP2, PARP3, TNKS, TNKS2

Category: Poly ADP-ribose polymerases